RHEA:37587: D-lysine + 2-oxoglutarate = 6-amino-2-oxohexanoate + L-glutamate

Left side:
- D-lysine [D-lysinium(1+)]: CHEBI:32557; formula C6H15N2O2, charge 1; SMILES [NH3+]CCCC[C@@H]([NH3+])C(=O)[O-]
- 2-oxoglutarate [2-oxoglutarate(2−)]: CHEBI:16810; formula C5H4O5, charge -2; SMILES O=C([O-])CCC(=O)C(=O)[O-]
Right side:
- 6-amino-2-oxohexanoate [6-amino-2-oxohexanoic acid zwitterion]: CHEBI:58183; formula C6H11NO3, charge 0; SMILES [NH3+]CCCCC(=O)C(=O)[O-]
- L-glutamate [L-glutamate(1−)]: CHEBI:29985; formula C5H8NO4, charge -1; SMILES [NH3+][C@@H](CCC(=O)[O-])C(=O)[O-]
Reaction SMILES (left to right): [NH3+]CCCC[C@@H]([NH3+])C(=O)[O-].O=C([O-])CCC(=O)C(=O)[O-]>>[NH3+]CCCCC(=O)C(=O)[O-].[NH3+][C@@H](CCC(=O)[O-])C(=O)[O-]
Status: approved, chemically balanced.
Gene Ontology function: GO:0043911 D-lysine:2-oxoglutarate transaminase activity

Literature: PMID:17259313
